EC 2.7.7.23: UDP-N-acetylglucosamine diphosphorylase (BRENDA) (part 2 of 8)
Reaction: UTP + N-acetyl-alpha-D-glucosamine 1-phosphate = diphosphate + UDP-N-acetyl-alpha-D-glucosamine

Substrates and products:
- GlcNAc-1-P displays hydrogen bond interactions with residues Q110, R113, K120, D209, S215, and A217. the loops moved close to UTP and narrowed the entrance. Other residues that are surrounding the UTP include L106, G108, G109, K120, P218, D219, G220, N325, I326, C327, K374, and F378, which form hydrophobic, electrostatic, and van der Waals interactions, thus increasing the stability of this complex. In UTP-bound form, the residues present in the nucleotide-binding loop of UAP does not have a major role in binding to uridine. Docking analysis of substrates and products, overview; Bombyx mori [Palaka 2019]
- coupled assay method: coupling of the two enzyme reactions via N-acetyl-alpha-D-glucosamine 1-phosphate for determination of the acetyl transferase activity of the enzyme; Mycobacterium tuberculosis [Jagtap 2012]
- development of a double-enzyme-coupled continuous assay for Mycobacterium tuberculosis GlmU uridyltransferase. The assay used excess amounts of two coupling enzymes, namely inorganic pyrophosphatase (IPP) (EC 3.6.1.1) and purine nucleoside phosphorylase (PNPase) (EC 2.4.2.1) in the presence of 2-amino-6-mercapto-7-methylpurine ribonucleoside. the pyrophosphate produced by GlmU uridyltransferase is subsequently hydrolysed to phosphate by IPP. The phosphate then serves as a substrate for PNPase which catalyses the phosphorolytic cleavage of the glycosidic bond in 2-amino-6-mercapto-7-methylpurine ribonucleoside, resulting in the formation of 2-amino-6-mercapto-7-methylpurine that can be detected spectroscopically; Mycobacterium tuberculosis, Mycobacterium tuberculosis H37Rv [Tran 2013]
- enzyme GlmU is specific for its natural substrates UTP and N-acetyl-alpha-D-glucosamine 1-phosphate, substrate specificity, overview. No activity with ATP and TTP as well as glucose-1-phosphate and mannose-1-phosphate, very poor activity with GTP, low activity with CTP; Mycobacterium tuberculosis [Vithani 2014]
- enzyme additionally shows the activity of UTP-glucose-1-phosphate uridylyltransferase, EC 2.7.7.9; Arabidopsis thaliana [Yang 2010]
- enzyme shows relaxed tolerance for modifications at N-acyl, C-3, C-4, and C-6 positions, with a preference for small substituent groups. The yields are low to moderate (10-65%) and some sugar-1-Ps fail to generate the corresponding UDP-sugars due to the steric problem; Escherichia coli [Guan 2009]
- no substrates: CTP, GTP, ITP or ATP, glucose 1-phosphate, glucosamine 1-phosphate, xylose 1-phosphate, galactose 1-phosphate, galactosamin 1-phosphate, fucose 1-phosphate, mannose 1-phosphate, galactosamine 1-phosphate, fructose 1-phosphate, or glucose 6-phosphate; Arabidopsis thaliana [Yang 2010]
- the enzyme has multiple sugar-1-phosphate nucleotidylyltransferase, EC 2.7.7.37, and amino-sugar-1-phosphate acetyltransferase, EC 2.3.1.157, activities, overview. In addition to glucosamine-1-phosphate acetyltransferase activity, it possesses unique galactosamine-1-phosphate acetyltransferase activity. Also, the enzyme possesses GlcNAc-1-phosphate nucleotidylyltransferase, EC 2.7.7.23, and N-acetyl-D-galactosamine-1-phosphate uridyltransferase, EC 2.7.7.83, activities, as well as the expected glucose-1-phosphate thymidylyltransferase, EC 2.7.7.24, activity; Sulfurisphaera tokodaii, Sulfurisphaera tokodaii 7, Sulfurisphaera tokodaii DSM 16993 / JCM 10545 / NBRC 100140 / 7 [Zhang 2015]
- the human and trypanosome enzymes both display a strictly ordered bi-bi mechanism, but with the order of substrate binding reversed. Human UAP does not bind UTP alone, and although it does show significant binding to GlcNAc-1-P, it is not possible to calculate an affinity due to complex binding kinetics; Homo sapiens [Urbaniak 2013]
- the human and trypanosome enzymes both display a strictly ordered bi-bi mechanism, but with the order of substrate binding reversed. Trypanosoma brucei UAP binds UTP alone with a KD of 83.1 microM, but does not bind GlcNAc-1-P alone; Trypanosoma brucei brucei, Trypanosoma brucei brucei 927 / 4 GUTat10.1 / TREU927 [Urbaniak 2013]
- the molecular recognition of the enzyme with the substrates occurs mainly by hydrogen bonds between ligands and Arg116, Arg383, Gly381, and Lys408 amino acids, and few hydrophobic interactions with Tyr382 and Lys123 residues; Moniliophthora perniciosa [Santos Junior 2013]
- the recombinant enzyme binds to human interleukin-8, interaction analysis with human neutrophils, overview; Mycobacterium tuberculosis, Mycobacterium tuberculosis H37Rv, Mycobacterium tuberculosis ATCC 25618 [Dziadek 2016]
- the uridyltransferase domain of GlmU exhibits a flexible substrate specificity, roles of several highly conserved amino acid residues involved in substrate binding and recognition, overview. Besides UTP, the enzyme also shows activity with CTP, ATP, and slightly with dATP; Escherichia coli [Wang 2015b]
- CTP + N-acetyl-alpha-D-glucosamine 1-phosphate -> diphosphate + CDP-N-acetyl-alpha-D-glucosamine; Escherichia coli [Wang 2015b]
- diphosphate + UDP-glucose -> UTP + D-glucose 1-phosphate; Giardia intestinalis [Bulik 1998]
- diphosphate + UDP-glucose -> UTP + D-glucose 1-phosphate (30% of the activity with UDP-N-acetylglucosamine); Bos taurus [Strominger 1959]
- diphosphate + UDP-glucose <=> UTP + D-glucose 1-phosphate; Sus scrofa, Homo sapiens, Candida albicans [Szumilo 1996, Mio 1998]
- diphosphate + UDP-N-acetyl-alpha-D-glucosamine <=> UTP + N-acetyl-alpha-D-glucosamine 1-phosphate; Sulfurisphaera tokodaii, Sulfurisphaera tokodaii DSM 16993 [Zhang 2007b, Zhang 2005b]
- diphosphate + UDP-N-acetyl-D-galactosamine -> UTP + N-acetyl-alpha-D-galactosamine 1-phosphate; Giardia intestinalis [Bulik 1998]
- diphosphate + UDP-N-acetyl-D-galactosamine -> UTP + N-acetyl-alpha-D-galactosamine 1-phosphate (2-3 times more active with N-acetyl-D-galactosamine 1-phosphate than with N-acetyl-D-glucosamine 1-phosphate, AGX2 8 times less active with N-acetyl-D-galactosamine 1-phosphate than with N-acetyl-D-glucosamine 1-phosphate); Homo sapiens [Wang-Gillam 1998]
- diphosphate + UDP-N-acetyl-D-galactosamine -> UTP + N-acetyl-alpha-D-galactosamine 1-phosphate (2.8% of the activity with UDP-N-acetylglucosamine); Staphylococcus aureus [Strominger 1959]
- diphosphate + UDP-N-acetyl-D-galactosamine <=> UTP + N-acetyl-alpha-D-galactosamine 1-phosphate; Sus scrofa [Szumilo 1996, Wang-Gillam 1998]
- diphosphate + UDP-N-acetyl-D-glucosamine <=> UTP + N-acetyl-alpha-D-glucosamine 1-phosphate; Escherichia coli, Escherichia coli JM83, Ovis aries, Staphylococcus aureus, Bos taurus, Saccharomyces cerevisiae, Neurospora crassa, Neisseria gonorrhoeae, Sus scrofa, Giardia intestinalis, Homo sapiens, Candida albicans, Streptococcus pneumoniae, Mycobacterium tuberculosis, Mycobacterium tuberculosis H37Rv [Mengin-Lecreulx 1994, Pompeo 2001, Pattabiraman 1961, Strominger 1959, Yamamoto 1978, Yamamoto 1980, Ullrich 1995, Szumilo 1996, De Luca 1996, Bulik 1998, Mio 1998, Wang-Gillam 1998, Wang-Gillam 2000, Bulik 2000, Sulzenbacher 2001, Shao 2002, Olsen 2001, Kostrewa 2001, Brown 1999, Yin 2008]
- diphosphate + UDP-N-acetyl-D-glucosamine <=> UTP + N-acetyl-alpha-D-glucosamine 1-phosphate (highly specific, no activity with any other sugar nucloetide tested); Saccharomyces cerevisiae, Neurospora crassa, Neurospora crassa IFO 6178 [Yamamoto 1976, Yamamoto 1979]
- diphosphate + UDP-N-acetyl-D-glucosamine <=> UTP + N-acetyl-alpha-D-glucosamine 1-phosphate (the reaction proceeds as an SN2 reaction); Candida albicans [Maruyama 2007]
- N-acetyl-4-deoxy-alpha-D-glucosamine 1-phosphate + UTP -> UDP-N-acetyl-4-deoxy-alpha-D-glucosamine + diphosphate (product: yield: 59%); Escherichia coli [Guan 2009]
- N-acetyl-6-deoxy-6-azido-alpha-D-glucosamine 1-phosphate + UTP -> UDP-N-acetyl-6-deoxy-6-azido-alpha-D-glucosamine + diphosphate (product: yield: 20%); Escherichia coli [Guan 2009]
- N-acetyl-6-deoxy-alpha-D-galactosamine 1-phosphate + UTP -> UDP-N-acetyl-6-deoxy-alpha-D-galactosamine + diphosphate (product: yield: 55%); Escherichia coli [Guan 2009]
- N-acetyl-6-deoxy-alpha-D-glucosamine 1-phosphate + UTP -> UDP-N-acetyl-6-deoxy-alpha-D-glucosamine + diphosphate (product: yield: 50%); Escherichia coli [Guan 2009]
- N-acetyl-alpha-D-allopyranosylamine 1-phosphate + UTP -> UDP-N-acetyl-alpha-D-allopyranosylamine + diphosphate (product: yield: 20%); Escherichia coli [Guan 2009]
- N-acetyl-alpha-D-galactosamine 1-phosphate + UTP -> UDP-N-acetyl-alpha-D-galactosamine + diphosphate (product: yield: 65%); Escherichia coli [Guan 2009]
- N-acetyl-alpha-D-glucosamine 1-phosphate + UTP -> UDP-N-acetyl-alpha-D-glucosamine + diphosphate; Xanthomonas oryzae pv. oryzae, Xanthomonas oryzae pv. oryzae MAFF 311018 [Min 2012]
- N-acetyl-alpha-D-glucosamine 1-phosphate + UTP -> UDP-N-acetyl-alpha-D-glucosamine + diphosphate (product: yield: 40%); Escherichia coli [Guan 2009]
- N-acetyl-D-glucosamine 1-phosphate + UTP -> UDP-N-acetyl-D-glucosamine + diphosphate; Mycobacterium tuberculosis, Mycobacterium tuberculosis H37Rv [Zhou 2011]
- N-acetyl-D-glucosamine 1-phosphate + UTP <=> UDP-N-acetyl-D-glucosamine + diphosphate; Arabidopsis thaliana [Yang 2010]
- N-azidoacetyl-alpha-D-glucosamine 1-phosphate + UTP -> UDP-N-azidoacetyl-alpha-D-glucosamine + diphosphate (product: yield: 44%); Escherichia coli [Guan 2009]
- N-butanoyl-alpha-D-glucosamine 1-phosphate + UTP -> UDP-N-butanoyl-alpha-D-glucosamine + diphosphate (product: yield: 27%); Escherichia coli [Guan 2009]
- N-propanoyl-alpha-D-galactosamine 1-phosphate + UTP -> UDP-N-propanoyl-alpha-D-galactosamine + diphosphate (product: yield: 10%); Escherichia coli [Guan 2009]
- N-propanoyl-alpha-D-glucosamine 1-phosphate + UTP -> UDP-N-propanoyl-alpha-D-glucosamine + diphosphate (product: yield: 57%); Escherichia coli [Guan 2009]
- UDP-N-acetyl-D-galactosamine + diphosphate <=> N-acetyl-D-galactosamine 1-phosphate + UTP; Arabidopsis thaliana [Yang 2010]
- UDP-N-acetyl-D-glucosamine + diphosphate <=> N-acetyl-D-glucosamine 1-phosphate + UTP; Arabidopsis thaliana [Yang 2010]
- UTP + alpha-D-glucose 1-phosphate -> diphosphate + UDP-alpha-D-glucose (the activity with N-acetyl-D-glucosamine-1-phosphate is 3.4 times higher, respectively, than the corresponding activity with alpha-D-glucose-1-phosphate); Sulfurisphaera tokodaii, Sulfurisphaera tokodaii DSM 16993 [Zhang 2005b]
- UTP + GalNAzMe-1-phosphate -> diphosphate + UDP-GalNAzMe (the reaction is catalyzed only by mutant F383A); Homo sapiens [Debets 2020]
- UTP + N-acetyl-alpha-D-galactosamine 1-phosphate -> diphosphate + UDP-N-acetyl-D-galactosamine; Sus scrofa, Homo sapiens [Szumilo 1996, Wang-Gillam 1998]
- UTP + N-acetyl-alpha-D-glucosamine 1-phosphate -> diphosphate + UDP-N-acetyl-alpha-D-glucosamine; Sulfurisphaera tokodaii, Sulfurisphaera tokodaii 7, Escherichia coli, Sulfurisphaera tokodaii DSM 16993, Escherichia coli K12, Escherichia coli ATCC 25922 [Zhang 2010, Honda 2017a, Dadashipour 2018, Honda 2017b, Sharma 2016b]
- UTP + N-acetyl-alpha-D-glucosamine 1-phosphate -> diphosphate + UDP-N-acetyl-alpha-D-glucosamine (the multifunctional enzyme also shows activity with UTP + alpha-D-glucose 1-phosphate (EC 2.7.7.9, UTP-glucose-1-phosphate uridylyltransferase), UTP + N-acetylglucosamine 1-phosphate (EC 2.7.7.24, glucose-1-phosphate thymidylyltransferase), dTTP + N-acetylglucosamine 1-phosphate (N-acetylglucosamine 1-phosphate thymidylyltransferase), dCTP + alpha-D-glucose 1-phosphate (glucose-1-phosphate cytidylyltransferase), dGTP + alpha-D-glucose 1-phosphate (glucose-1-phosphate guanylyltransferase), dATP + alpha-D-glucose 1-phosphate (glucose-1-phosphate adenylyltransferase). No activity with: alpha-D-glucose 1-phosphate + dATP, alpha-D-glucose 1-phosphate + dCTP, alpha-D-glucose 1-phosphate + dGTP, UTP + alpha-D-mannose1-phosphate, UTP + alpha-D-galactose 1-phosphate, UTP + alpha-D-glucosamine 1-phosphate); Sulfurisphaera tokodaii, Sulfurisphaera tokodaii 7 [Zhang 2005a]
- UTP + N-acetyl-alpha-D-glucosamine 1-phosphate -> diphosphate + UDP-N-acetyl-D-glucosamine; Giardia intestinalis [Mok 2005a, Mok 2005b]
- UTP + N-acetyl-alpha-D-glucosamine 1-phosphate <=> diphosphate + UDP-N-acetyl-alpha-D-glucosamine; Mycobacterium tuberculosis, Sulfurisphaera tokodaii, Sulfurisphaera tokodaii DSM 16993 [Jagtap 2013, Zhang 2007b]
- UTP + N-acetyl-alpha-D-glucosamine 1-phosphate <=> diphosphate + UDP-N-acetyl-alpha-D-glucosamine (the activity with N-acetyl-D-glucosamine-1-phosphate is 3.4 times higher, respectively, than the corresponding activity with alpha-D-glucose-1-phosphate); Sulfurisphaera tokodaii, Sulfurisphaera tokodaii DSM 16993 [Zhang 2005b]
- UTP + N-acetyl-alpha-D-glucosamine 1-phosphate <=> diphosphate + UDP-N-acetyl-alpha-D-glucosamine (the enzyme also shows activity of EC 2.7.7.24, glucose-1-phosphate thymidylyltransferase); Sulfurisphaera tokodaii, Sulfurisphaera tokodaii 7 [Zhang 2007a]
- UTP + N-acetylglucosamine 1-phosphate -> diphosphate + UDP-N-acetyl-D-glucosamine; Haemophilus influenzae [Mochalkin 2008]

Cofactors:
- acetyl-CoA; Mycobacterium tuberculosis [Rani 2015]
- UTP; Sulfurisphaera tokodaii [Honda 2017b]

Metals and ions:
- Ca2+; Candida albicans [Maruyama 2007]
- Ca2+ (2 mM. Activation of UDP-N-acetylglucosamine diphosphorylase activity in the order of decreasing effectiveness: Mg2+, Zn2+, Ca2+, Co2+, Mn2+. No activity is detectable without a divalent cation); Sulfurisphaera tokodaii [Zhang 2007a]
- Ca2+ (Ca2+ shows similar enhancement like Mg2+); Candida albicans [Maruyama 2007]
- Ca2+ (activates); Mycobacterium tuberculosis [Craggs 2018]
- Ca2+ (no activity is detectable when a divalent cation is removed from the reaction buffer. The order of effectiveness of metal ions on GlcNAc-1-P UTase activity is Mg2+ > Zn2+ > Ca2+ > Co2+ > Mn2+, which is different from that of its Glc-1-P TTase activity, Co2+ > Mn2+ > Mg2+ > Zn2+ > Ca2+); Sulfurisphaera tokodaii [Zhang 2007b]
- Co2+ (2 mM. Activation of UDP-N-acetylglucosamine diphosphorylase activity in the order of decreasing effectiveness: Mg2+, Zn2+, Ca2+, Co2+, Mn2+. No activity is detectable without a divalent cation); Sulfurisphaera tokodaii [Zhang 2007a]
- Co2+ (absolute requirement for a divalent cation. The order of effectiveness of metal ions on the activity of the enzyme is Co2+, Mn2+, Mg2+ and Zn2+); Sulfurisphaera tokodaii [Zhang 2005b]
- Co2+ (binds to enzyme); Escherichia coli [Olsen 2001]
- Co2+ (can partially replace Mg2+); Ovis aries, Saccharomyces cerevisiae, Neurospora crassa, Giardia intestinalis [Pattabiraman 1961, Yamamoto 1976, Yamamoto 1979, Bulik 1998]
- Co2+ (can partially replace Mn2+); Sus scrofa [Szumilo 1996]
- Co2+ (no activity is detectable when a divalent cation is removed from the reaction buffer. The order of effectiveness of metal ions on GlcNAc-1-P UTase activity is Mg2+ > Zn2+ > Ca2+ > Co2+ > Mn2+, which is different from that of its Glc-1-P TTase activity, Co2+ > Mn2+ > Mg2+ > Zn2+ > Ca2+); Sulfurisphaera tokodaii [Zhang 2007b]
- Co2+ a cobalt ion substitutes for Mg2+A in the crystal structure; Mycobacterium tuberculosis [Jagtap 2013]
- Mg2+; Candida albicans, Haemophilus influenzae [Maruyama 2007, Mochalkin 2008]
- Mg2+ (2 mM. Activation of UDP-N-acetylglucosamine diphosphorylase activity in the order of decreasing effectiveness: Mg2+, Zn2+, Ca2+, Co2+, Mn2+. No activity is detectable without a divalent cation); Sulfurisphaera tokodaii [Zhang 2007a]
- Mg2+ (Mg2+ enhances the enzymatic activity by increasing the affinity between UTP and the enzyme); Candida albicans [Maruyama 2007]
- Mg2+ (absolute requirement for a divalent cation. The order of effectiveness of metal ions on the activity of the enzyme is Co2+, Mn2+, Mg2+ and Zn2+. The optimal Mg2+ concentration is 6 mM, but the enzymatic activity does not change substantially between 2 and 12 mM); Sulfurisphaera tokodaii [Zhang 2005b]
- Mg2+ (absolutely required, optimal concentration 20 mM); Mycobacterium tuberculosis [Zhou 2011]
- Mg2+ (can partially replace Mn2+); Sus scrofa [Szumilo 1996]
- Mg2+ (cofactor); Streptococcus pneumoniae [Kostrewa 2001]
- Mg2+ (highest activity when ratio Mg2+/diphosphate is 1/10 - 1/20); Saccharomyces cerevisiae [Yamamoto 1978]
- Mg2+ (in complex with UTP); Giardia intestinalis [Mok 2005b]
- Mg2+ (inhibitory at high concentrations); Saccharomyces cerevisiae [Yamamoto 1976]
- Mg2+ (no activity is detectable when a divalent cation is removed from the reaction buffer. The order of effectiveness of metal ions on GlcNAc-1-P UTase activity is Mg2+ > Zn2+ > Ca2+ > Co2+ > Mn2+, which is different from that of its Glc-1-P TTase activity, Co2+ > Mn2+ > Mg2+ > Zn2+ > Ca2+); Sulfurisphaera tokodaii [Zhang 2007b]
- Mg2+ (optimum activity at 3 mM); Escherichia coli [Mengin-Lecreulx 1994]
- Mg2+ (or Mn2+, required); Arabidopsis thaliana [Yang 2010]
- Mg2+ (required); Mycobacterium tuberculosis, Sulfurisphaera tokodaii, Escherichia coli, Yersinia pseudotuberculosis, Trypanosoma brucei, Xanthomonas oryzae pv. oryzae [Jagtap 2012, Zhang 2015, Sharma 2015, Patin 2015, Sharma 2016a, Rani 2015, Urbaniak 2013, Wang 2015b, Tran 2013, Qi 2015, Honda 2017b, Craggs 2018, Sharma 2016c]
- Mg2+ (required for maximum activity); Escherichia coli, Ovis aries, Staphylococcus aureus, Bos taurus, Saccharomyces cerevisiae, Neurospora crassa, Giardia intestinalis [Mengin-Lecreulx 1994, Pattabiraman 1961, Strominger 1959, Yamamoto 1976, Yamamoto 1978, Yamamoto 1979, Bulik 1998]
- Mg2+ (required, the enzyme utilizes two metal ions, MgA 2+ and MgB 2+, to catalyze the uridyltransfer reaction. The enzyme binds three magnesium ions and ATP at the active site. Displacement of MgB2+ from its usual catalytically competent position, as noted in the crystal structure of RNA polymerase in an inactive state, is considered to be a key factor inhibiting the reaction. In GlmUMtb[GlcNAc-1-P:ATP], the third metal ion, MgC2+ is also stabilized by one coordination interaction with Palpha and five coordination interactions with water molecules. Its coordination by Palpha results in the stabilization of an inactive conformation of ATP. Structure-function analysis, overview. The entire metal-substrate complex renders the enzyme catalytically inactive); Mycobacterium tuberculosis [Vithani 2014]
- Mg2+ (strictly required. One magnesium ion catalyzes the sugar-nucleotidyl transfer reaction. 5 mM used in assay conditions); Candida albicans [Bais 2020]
- Mg2+ (strictly required. Two magnesium ions catalyze the sugar-nucleotidyl transfer reaction. 5 mM used in assay conditions); Mycobacterium tuberculosis [Bais 2020]
- Mg2+ required, two metal binding sites, site-A and site-B. The enzyme uses a two-metal ion mechanism (mechanism-B). Roles of the metal ions in substrate stabilization, nucleophile activation and transition-state stabilization, detailed overview. Mg2+A interacts with Asp114 and Asn239 and oxygens O1B and O2A of UDP-GlcNAc in addition to two water molecules. Mg2+B is coordinated with three water molecules and the oxygen atoms are contributed by UDP-GlcNAc and diphosphate. Mg2+A enables nucleophile activation and Mg2+B stabilizes the transition state; Mycobacterium tuberculosis [Jagtap 2013]
- Mn2+ (2 mM. Activation of UDP-N-acetylglucosamine diphosphorylase activity in the order of decreasing effectiveness: Mg2+, Zn2+, Ca2+, Co2+, Mn2+. No activity is detectable without a divalent cation); Sulfurisphaera tokodaii [Zhang 2007a]
- Mn2+ (absolute requirement for a divalent cation. The order of effectiveness of metal ions on the activity of the enzyme is Co2+, Mn2+, Mg2+ and Zn2+); Sulfurisphaera tokodaii [Zhang 2005b]
- Mn2+ (activates); Mycobacterium tuberculosis [Craggs 2018]
- Mn2+ (can partially replace Mg2+); Ovis aries, Staphylococcus aureus, Saccharomyces cerevisiae, Neurospora crassa, Giardia intestinalis [Pattabiraman 1961, Strominger 1959, Yamamoto 1976, Yamamoto 1979, Bulik 1998]
- Mn2+ (no activity is detectable when a divalent cation is removed from the reaction buffer. The order of effectiveness of metal ions on GlcNAc-1-P UTase activity is Mg2+ > Zn2+ > Ca2+ > Co2+ > Mn2+, which is different from that of its Glc-1-P TTase activity, Co2+ > Mn2+ > Mg2+ > Zn2+ > Ca2+); Sulfurisphaera tokodaii [Zhang 2007b]
- Mn2+ (or Mg2+, required); Arabidopsis thaliana [Yang 2010]
- Mn2+ (or Mg2+, required. At 5 mM, 126% of the activity with Mg2+); Arabidopsis thaliana [Yang 2010]
- Mn2+ (required for maximum activity, 0.5-1 mM); Sus scrofa [Szumilo 1996]
- Ni2+ (can partially replace Mn2+); Sus scrofa, Giardia intestinalis [Szumilo 1996, Bulik 1998]
- Ni2+ (inhibitory); Ovis aries [Pattabiraman 1961]
- Zn2+; Candida albicans [Maruyama 2007]
- Zn2+ (2 mM. Activation of UDP-N-acetylglucosamine diphosphorylase activity in the order of decreasing effectiveness: Mg2+, Zn2+, Ca2+, Co2+, Mn2+. No activity is detectable without a divalent cation); Sulfurisphaera tokodaii [Zhang 2007a]
- Zn2+ (Zn2+ shows similar enhancement like Mg2+); Candida albicans [Maruyama 2007]
- Zn2+ (absolute requirement for a divalent cation. The order of effectiveness of metal ions on the activity of the enzyme is Co2+, Mn2+, Mg2+ and Zn2+); Sulfurisphaera tokodaii [Zhang 2005b]
- Zn2+ (no activity is detectable when a divalent cation is removed from the reaction buffer. The order of effectiveness of metal ions on GlcNAc-1-P UTase activity is Mg2+ > Zn2+ > Ca2+ > Co2+ > Mn2+, which is different from that of its Glc-1-P TTase activity, Co2+ > Mn2+ > Mg2+ > Zn2+ > Ca2+); Sulfurisphaera tokodaii [Zhang 2007b]

References:
[Mengin-Lecreulx 1994] Mengin-Lecreulx, D.; van Heijenoort, J. Copurification of glucosamine-1-phosphate acetyltransferase and N-acetylglucosamine-1-phosphate uridyltransferase activities of Escherichia coli: characterization of the glmU gene product as a bifunctional enzyme catalyzing two subsequent steps in the pathway for UDP-N-acetylglucosamine synthesis (1994), J. Bacteriol., 176, 5788-5795.
[Pompeo 2001] Pompeo, F.; Bourne, Y.; Van Heijenoort, J.; Fassy, F.; Mengin-Lecreulx, D. Dissection of the bifunctional Escherichia coli N-acetylglucosamine-1-phosphate uridyltransferase enzyme into autonomously functional domains and evidence that trimerization is absolutely required for glucosamine-1-phosphate acetyltransferase activity and cell growth (2001), J. Biol. Chem., 276, 3833-3839.
[Pattabiraman 1961] Pattabiraman, T.N.; Bachhawat, B.K. Purification of uridine diphosphoacetylglucosamine pyrophosphorylase from sheep brain (1961), Biochim. Biophys. Acta, 50, 129-134.
[Strominger 1959] Strominger, J.L.; Smith, M.S. Uridine diphosphoacetylglucosamine pyrophosphorylase (1959), J. Biol. Chem., 234, 1822-1827.
[Yamamoto 1976] Yamamoto, K.; Kawai, H.; Moriguchi, M.; Tochikura, T. Purification and charcterization of yeast UDP-N-acetylglucosamine pyrophosphorylase (1976), Agric. Biol. Chem., 40, 2275-2281.
[Yamamoto 1978] Yamamoto, K.; Kawai, H.; Moriguchi, M.; Tochikura, T. The effect of magnesium ion on yeast UDP-N-acetylglucosamine pyrophosphorylase and its activation by dithiothreitol (1978), J. Ferment. Technol., 56, 57-58.
[Yamamoto 1979] Yamamoto, K.; Moriguchi, M.; Kawai, H.; Tochikura, T. Purification and some properties of uridine diphosphate N-acetylglucosamine pyrophosphorylase from Neurospora crassa (1979), Can. J. Microbiol., 25, 1381-1386.
[Yamamoto 1980] Yamamoto, K.; Moriguchi, M.; Kawai, H.; Tochikura, T. Inhibition of UDP-N-acetylglucosamine pyrophosphorylase by uridine (1980), Biochim. Biophys. Acta, 614, 367-372.
[Ullrich 1995] Ullrich, J.; van Putten, J.P. Identification of the gonococcal glmU gene encoding the enzyme N-acetylglucosamine 1-phosphate uridyltransferase involved in the synthesis of UDP-GlcNAc (1995), J. Bacteriol., 177, 6902-6909.
[Szumilo 1996] Szumilo, T.; Zeng, Y.; Pastuszak, I.; Drake, R.; Szumilo, H.; Elbein, A.D. Purification to homogeneity and properties of UDP-GlcNAc (GalNAc) pyrophosphorylase (1996), J. Biol. Chem., 271, 13147-13154.
[De Luca 1996] De Luca, C.; Lansing, M.; Crescenzi, F.; Martini, I.; Shen, G.J.; O'Regan, M.; Wong, C.H. Overexpression, one-step purification and characterization of UDP-glucose dehydrogenase and UDP-N-acetylglucosamine pyrophosphorylase (1996), Bioorg. Med. Chem., 4, 131-141.
[Bulik 1998] Bulik, D.A.; Lindmark, D.G.; Jarroll, E.L. Purification and characterization of UDP-N-acetylglucosamine pyrophosphorylase from encysting Giardia (1998), Mol. Biochem. Parasitol., 95, 135-139.
[Mio 1998] Mio, T.; Yabe, T.; Arisawa, M.; Yamada-Okabe, H. The eukaryotic UDP-N-acetylglucosamine pyrophosphorylases. Gene cloning, protein expression, and catalytic mechanism (1998), J. Biol. Chem., 273, 14392-14397.
[Wang-Gillam 1998] Wang-Gillam, A.; Pastuszak, I.; Elbein, A.D. A 17-amino acid insert changes UDP-N-acetylhexosamine pyrophosphorylase specificity from UDP-GalNAc to UDP-GlcNAc (1998), J. Biol. Chem., 273, 27055-27057.
[Wang-Gillam 2000] Wang-Gillam, A.; Pastuszak, I.; Stewart, M.; Drake, R.R.; Elbein, A.D. Identification and modification of the uridine-binding site of the UDP-GalNAc (GlcNAc) pyrophosphorylase (2000), J. Biol. Chem., 275, 1433-1438.
[Bulik 2000] Bulik, D.A.; van Ophem, P.; Manning, J.M.; Shen, Z.; Newburg, D.S.; Jarroll, E.L. UDP-N-acetylglucosamine pyrophosphorylase, a key enzyme in encysting Giardia, is allosterically regulated (2000), J. Biol. Chem., 275, 14722-14728.
[Sulzenbacher 2001] Sulzenbacher, G.; Gal, L.; Peneff, C.; Fassy, F.; Bourne, Y. Crystal structure of Streptococcus pneumoniae N-acetylglucosamine-1-phosphate uridyltransferase bound to acetyl-coenzyme A reveals a novel active site architecture (2001), J. Biol. Chem., 276, 11844-11851.
[Shao 2002] Shao, J.; Zhang, J.; Nahalka, J.; Wang, P.G. Biocatalytic synthesis of uridine 5'-diphosphate N-acetylglucosamine by multiple enzymes co-immobilized on agarose beads (2002), Chem. Commun. (Camb.), 2002, 2586-2587.
[Olsen 2001] Olsen, L.R.; Roderick, S.L. Structure of the Escherichia coli GlmU pyrophosphorylase and acetyltransferase active sites (2001), Biochemistry, 40, 1913-1921.
[Kostrewa 2001] Kostrewa, D.; D'Arcy, A.; Takacs, B.; Kamber, M. Crystal structures of Streptococcus pneumoniae N-acetylglucosamine-1-phosphate uridyltransferase, GlmU, in apo form at 2.33 A resolution and in complex with UDP-N-acetylglucosamine and Mg(2+) at 1.96 A resolution (2001), J. Mol. Biol., 305, 279-289.
[Brown 1999] Brown, K.; Pompeo, F.; Dixon, S.; Mengin-Lecreulx, D.; Cambillau, C.; Bourne, Y. Crystal structure of the bifunctional N-acetylglucosamine 1-phosphate uridyltransferase from Escherichia coli: a paradigm for the related pyrophosphorylase superfamily (1999), EMBO J., 18, 4096-4107.
[Mok 2005a] Mok, M.T.; Tay, E.; Sekyere, E.; Glenn, W.K.; Bagnara, A.S.; Edwards, M.R. Giardia intestinalis: molecular characterization of UDP-N-acetylglucosamine pyrophosphorylase (2005), Gene, 357, 73-82.
[Mok 2005b] Mok, M.T.; Edwards, M.R. Kinetic and physical characterization of the inducible UDP-N-acetylglucosamine pyrophosphorylase from Giardia intestinalis (2005), J. Biol. Chem., 280, 39363-39372.
[Zhang 2005a] Zhang, Z.; Tsujimura, M.; Akutsu, J.; Sasaki, M.; Tajima, H.; Kawarabayasi, Y. Identification of an extremely thermostable enzyme with dual sugar-1-phosphate nucleotidylyltransferase activities from an acidothermophilic archaeon, Sulfolobus tokodaii strain 7 (2005), J. Biol. Chem., 280, 9698-9705.
[Maruyama 2007] Maruyama, D.; Nishitani, Y.; Nonaka, T.; Kita, A.; Fukami, T.A.; Mio, T.; Yamada-Okabe, H.; Yamada-Okabe, T.; Miki, K. Crystal structure of uridine-diphospho-N-acetylglucosamine pyrophosphorylase from Candida albicans and catalytic reaction mechanism (2007), J. Biol. Chem., 282, 17221-17230.
[Yin 2008] Yin, J.; Garen, C.R.; Cherney, M.M.; Cherney, L.T.; James, M.N. Expression, purification and preliminary crystallographic analysis of N-acetylglucosamine-1-phosphate uridylyltransferase from Mycobacterium tuberculosis (2008), Acta Crystallogr. Sect. F, F64, 805-808.
[Guan 2009] Guan, W.; Cai, L.; Fang, J.; Wu, B.; George Wang, P. Enzymatic synthesis of UDP-GlcNAc/UDP-GalNAc analogs using N-acetylglucosamine 1-phosphate uridyltransferase (GlmU) (2009), Chem. Commun. (Camb. ), 2009, 6976-6978.
[Mochalkin 2008] Mochalkin, I.; Lightle, S.; Narasimhan, L.; Bornemeier, D.; Melnick, M.; Vanderroest, S.; McDowell, L. Structure of a small-molecule inhibitor complexed with GlmU from Haemophilus influenzae reveals an allosteric binding site (2008), Protein Sci., 17, 577-582.
[Zhou 2011] Zhou, Y.; Xin, Y.; Sha, S.; Ma, Y. Kinetic properties of Mycobacterium tuberculosis bifunctional GlmU (2011), Arch. Microbiol., 193, 751-757.
[Min 2012] Min, J.; Lin, D.; Zhang, Q.; Zhang, J.; Yu, Z. Structure-based virtual screening of novel inhibitors of the uridyltransferase activity of Xanthomonas oryzae pv. oryzae GlmU (2012), Eur. J. Med. Chem., 53, 150-158.
[Jagtap 2012] Jagtap, P.K.; Soni, V.; Vithani, N.; Jhingan, G.D.; Bais, V.S.; Nandicoori, V.K.; Prakash, B. Substrate bound crystal structures reveal features unique to Mycobacterium tuberculosis N-acetyl-glucosamine-1-phosphate uridyltransferase and a catalytic mechanism for acetyltransfer (2012), J. Biol. Chem., 287, 39524-39537.
[Yang 2010] Yang, T.; Echols, M.; Martin, A.; Bar-Peled, M. Identification and characterization of a strict and a promiscuous N-acetylglucosamine-1-P uridylyltransferase in Arabidopsis (2010), Biochem. J., 430, 275-284.
[Santos Junior 2013] Santos Junior, M.; de Assis, S.; Goes-Neto, A.; Duarte, A.; Alves, R.; Comar, M.; Taranto, A. Structure-based drug design studies of UDP-N-acetylglucosamine pyrophosphosrylase, a key enzyme for the control of witches broom disease (2013), Chem. Cent. J., 7, 48.
[Zhang 2010] Zhang, Z.; Akutsu, J.; Kawarabayasi, Y. Identification of novel acetyltransferase activity on the thermostable protein ST0452 from Sulfolobus tokodaii strain 7 (2010), J. Bacteriol., 192, 3287-3293.
[Zhang 2007a] Zhang, Z.; Akutsu, J.; Tsujimura, M.; Kawarabayasi, Y. Increasing in archaeal GlcNAc-1-P uridyltransferase activity by targeted mutagenesis while retaining its extreme thermostability (2007), J. Biochem., 141, 553-562.
[Zhang 2015] Zhang, Z.; Shimizu, Y.; Kawarabayasi, Y.; Extremophiles 19, 417-427 (2015) Characterization of the amino acid residues mediating the unique amino-sugar-1-phosphate acetyltransferase activity of the archaeal ST0452 protein
[Vithani 2014] Vithani, N.; Bais, V.; Prakash, B. GlmU (N-acetylglucosamine-1-phosphate uridyltransferase) bound to three magnesium ions and ATP at the active site (2014), Acta Crystallogr. Sect. F, 70, 703-708.
[Sharma 2015] Sharma, R.; Rani, C.; Mehra, R.; Nargotra, A.; Chib, R.; Rajput, V.; Kumar, S.; Singh, S.; Sharma, P.; Khan, I. Identification and characterization of novel small molecule inhibitors of the acetyltransferase activity of Escherichia coli N-acetylglucosamine-1-phosphate-uridyltransferase/glucosamine-1-phosphate-acetyltransferase (GlmU) (2015), Appl. Microbiol. Biotechnol., 100, 3071-3085.
[Patin 2015] Patin, D.; Bayliss, M.; Mengin-Lecreulx, D.; Oyston, P.; Blanot, D. Purification and biochemical characterisation of GlmU from Yersinia pestis (2015), Arch. Microbiol., 197, 371-378.
[Sharma 2016a] Sharma, R.; Lambu, M.R.; Jamwal, U.; Rani, C.; Chib, R.; Wazir, P.; Mukherjee, D.; Chaubey, A.; Khan, I.A. Escherichia coli N-acetylglucosamine-1-phosphate-uridyltransferase/glucosamine-1-phosphate-acetyltransferase (GlmU) inhibitory activity of terreic acid isolated from Aspergillus terreus (2016), J. Biomol. Screen., 21, 342-353.
[Dziadek 2016] Dziadek, B.; Brzostek, A.; Grzybowski, M.; Fol, M.; Krupa, A.; Kryczka, J.; Plocinski, P.; Kurdowska, A.; Dziadek, J. Mycobacterium tuberculosis AtsG (Rv0296c), GlmU (Rv1018c) and SahH (Rv3248c) proteins function as the human IL-8-binding effectors and contribute to pathogen entry into human neutrophils (2016), PLoS ONE, 11, e0148030.
[Rani 2015] Rani, C.; Mehra, R.; Sharma, R.; Chib, R.; Wazir, P.; Nargotra, A.; Khan, I.A. High-throughput screen identifies small molecule inhibitors targeting acetyltransferase activity of Mycobacterium tuberculosis GlmU (2015), Tuberculosis, 95, 664-677.
[Urbaniak 2013] Urbaniak, M.D.; Collie, I.T.; Fang, W.; Aristotelous, T.; Eskilsson, S.; Raimi, O.G.; Harrison, J.; Navratilova, I.H.; Frearson, J.A.; van Aalten, D.M.; Ferguson, M.A. A novel allosteric inhibitor of the uridine diphosphate N-acetylglucosamine pyrophosphorylase from Trypanosoma brucei (2013), ACS Chem. Biol., 8, 1981-1987.
[Wang 2015b] Wang, S.; Fu, X.; Liu, Y.; Liu, X.W.; Wang, L.; Fang, J.; Wang, P.G. Probing the roles of conserved residues in uridyltransferase domain ofEscherichia coli K12 GlmU by site-directed mutagenesis (2015), Carbohydr. Res., 413, 70-74.
[Jagtap 2013] Jagtap, P.K.; Verma, S.K.; Vithani, N.; Bais, V.S.; Prakash, B. Crystal structures identify an atypical two-metal-ion mechanism for uridyltransfer in GlmU: its significance to sugar nucleotidyl transferases (2013), J. Mol. Biol., 425, 1745-1759.
[Tran 2013] Tran, A.T.; Wen, D.; West, N.P.; Baker, E.N.; Britton, W.J.; Payne, R.J. Inhibition studies on Mycobacterium tuberculosis N-acetylglucosamine-1-phosphate uridyltransferase (GlmU) (2013), Org. Biomol. Chem., 11, 8113-8126.
[Qi 2015] Qi, X.; Deng, W.; Gao, M.; Mao, B.; Xu, S.; Chen, C.; Zhang, Q. Novel lead compound optimization and synthesized based on the target structure of Xanthomonas oryzae pv. oryzae GlmU (2015), Pestic. Biochem. Physiol., 122, 22-28.
[Honda 2017a] Honda, Y.; Zang, Q.; Shimizu, Y.; Dadashipour, M.; Zhang, Z.; Kawarabayasi, Y. Increasing the thermostable sugar-1-phosphate nucleotidylyltransferase activities of the archaeal ST0452 protein through site saturation mutagenesis of the 97th amino acid position (2017), Appl. Environ. Microbiol., 83, e02291 .
[Dadashipour 2018] Dadashipour, M.; Iwamoto, M.; Hossain, M.M.; Akutsu, J.I.; Zhang, Z.; Kawarabayasi, Y. Identification of a direct biosynthetic pathway for UDP-N-acetylgalactosamine from glucosamine-6-phosphate in thermophilic crenarchaeon Sulfolobus tokodaii (2018), J. Bacteriol., 200, e00048-18 .
[Zhang 2007b] Zhang, Z.; Akutsu, J.; Tsujimura, M.; Kawarabayasi, Y. Increasing in archaeal GlcNAc-1-P uridyltransferase activity by targeted mutagenesis while retaining its extreme thermostability (2007), J. Biochem., 141, 553-562 .
[Zhang 2005b] Zhang, Z.; Tsujimura, M.; Akutsu, J.; Sasaki, M.; Tajima, H.; Kawarabayasi, Y. Identification of an extremely thermostable enzyme with dual sugar-1-phosphate nucleotidylyltransferase activities from an acidothermophilic archaeon, Sulfolobus tokodaii strain 7 (2005), J. Biol. Chem., 280, 9698-9705 .
[Honda 2017b] Honda, Y.; Zang, Q.; Shimizu, Y.; Dadashipour, M.; Zhang, Z.; Kawarabayasi, Y. Increasing the thermostable sugar-1-phosphate nucleotidylyltransferase activities of the archaeal ST0452 protein through site saturation mutagenesis of the 97th amino acid position (2017), Appl. Environ. Microbiol., 83, e02291-16 .
[Sharma 2016b] Sharma, R.; Rani, C.; Mehra, R.; Nargotra, A.; Chib, R.; Rajput, V.; Kumar, S.; Singh, S.; Sharma, P.; Khan, I. Identification and characterization of novel small molecule inhibitors of the acetyltransferase activity of Escherichia coli N-acetylglucosamine-1-phosphate-uridyltransferase/glucosamine-1-phosphate-acetyltransferase (GlmU) (2016), Appl. Microbiol. Biotechnol., 100, 3071-3085 .
[Craggs 2018] Craggs, P.D.; Mouilleron, S.; Rejzek, M.; de Chiara, C.; Young, R.J.; Field, R.A.; Argyrou, A.; de Carvalho, L.P.S. The Mechanism of acetyl transfer catalyzed by Mycobacterium tuberculosis GlmU (2018), Biochemistry, 57, 3387-3401 .
[Bais 2020] Bais, V.S.; Aggarwal, P.; Bharadwaj, P.; Prakash, B. Classification, characterization and structural analysis of sugar nucleotidylyltransferase family of enzymes (2020), Biochem. Biophys. Res. Commun., 525, 780-785 .
[Palaka 2019] Palaka, B.K.; Velmurugan Ilavarasi, A.; Sapam, T.D.; Kotapati, K.V.; Nallala, V.S.; Khan, M.B.; Ampasala, D.R. Molecular cloning, gene expression analysis, and in silico characterization of UDP-N-acetylglucosamine pyrophosphorylase from Bombyx mori (2019), Biotechnol. Appl. Biochem., 66, 880-899 .
[Sharma 2016c] Sharma, R.; Lambu, M.R.; Jamwal, U.; Rani, C.; Chib, R.; Wazir, P.; Mukherjee, D.; Chaubey, A.; Khan, I.A. Escherichia coli N-acetylglucosamine-1-phosphate-uridyltransferase/glucosamine-1-phosphate-acetyltransferase (GlmU) inhibitory activity of terreic acid isolated from Aspergillus terreus (2016), J. Biomol. Screen., 21, 342-353 .
[Debets 2020] Debets, M.F.; Tastan, O.Y.; Wisnovsky, S.P.; Malaker, S.A.; Angelis, N.; Moeckl, L.K.R.; Choi, J.; Flynn, H.; Wagner, L.J.S.; Bineva-Todd, G.; Antonopoulos, A.; Cioce, A.; Browne, W.M.; Li, Z.; Briggs, D.C.; Douglas, H.L.; Hess, G.T.; Agbay, A.J.; Roustan, C.; Kjaer, S.; Haslam, S.M.; Snijders, A.P.; Bassik, M.C.; , M. Metabolic precision labeling enables selective probing of O-linked N-acetylgalactosamine glycosylation (2020), Proc. Natl. Acad. Sci. USA, 117, 25293-25301 .